indole-3-acetaldehyde oxidase
Rhea reaction RHEA:16277

Enzyme classification: EC 1.2.3.7, indole-3-acetaldehyde oxidase
Equation: indole-3-acetaldehyde + O2 + H2O = (indol-3-yl)acetate + H2O2 + H(+)
Left side:
- indole-3-acetaldehyde [indol-3-ylacetaldehyde]: CHEBI:18086; formula C10H9NO, charge 0; SMILES O=CCc1c[nH]c2ccccc12
- O2 [dioxygen]: CHEBI:15379; formula O2, charge 0; SMILES O=O
- H2O [water]: CHEBI:15377; formula H2O, charge 0; SMILES O
Right side:
- (indol-3-yl)acetate [indole-3-acetate]: CHEBI:30854; formula C10H8NO2, charge -1; SMILES O=C([O-])Cc1c[nH]c2ccccc12
- H2O2 [hydrogen peroxide]: CHEBI:16240; formula H2O2, charge 0; SMILES OO
- H(+) [hydron]: CHEBI:15378; formula H, charge 1; SMILES [H+]
Reaction SMILES (left to right): [H]C(=O)CC1=CNC2=C1C=CC=C2.O=O.[H]O[H]>>O=C([O-])CC1=CN/C2=C\C=C/C=C\12.[H]OO[H].[H+]
Status: approved, chemically balanced.
Gene Ontology function: GO:0050302 indole-3-acetaldehyde oxidase activity
Cross-references: MetaCyc INDOLE-3-ACETALDEHYDE-OXIDASE-RXN; KEGG R02681
Specific form of: an aldehyde + O2 + H2O = a carboxylate + H2O2 + H(+) (RHEA:16829)

Enzymes curated in Swiss-Prot (6 proteins, 2 organisms):
- Arabidopsis thaliana (Mouse-ear cress): AAO4, Aldehyde oxidase 4 (Q7G191; experimental; PMID:19297586); AAO2, Indole-3-acetaldehyde oxidase (Q7G192; experimental; PMID:10423535); AAO1, Indole-3-acetaldehyde oxidase (Q7G193; experimental; PMID:10423535, PMID:10739959, PMID:9489015); AAO3, Abscisic-aldehyde oxidase (Q7G9P4; physiological direction left-to-right; curator inference; PMID:10972874)
- Zea mays (Maize): AO1, Indole-3-acetaldehyde oxidase (O23887; experimental; PMID:12226218); AO2, Indole-3-acetaldehyde oxidase (O23888)

Literature: PMID:9489015, PMID:10739959, PMID:19297586, PMID:9615466, PMID:10423535, PMID:12226218, PMID:12231908
